Pathway: UMP biosynthesis via de novo pathway
Organism: Chlamydia pneumoniae (Chlamydophila pneumoniae)

Class: Pyrimidine metabolism

Sub-pathway: UMP from orotate
Step 1 of 2: Orotate phosphoribosyltransferase, gene pyrE (CPn_0608), UniProt Q9Z7U6, EC 2.4.2.10
  orotidine 5'-phosphate + diphosphate = orotate + 5-phospho-alpha-D-ribose 1-diphosphate [RHEA:10380]
  Cofactors: Mg(2+)
  Function: Catalyzes the transfer of a ribosyl phosphate group from 5-phosphoribose 1-diphosphate to orotate, leading to the formation of orotidine monophosphate (OMP).
  Evidence for the pathway: by sequence model
